NUBP2 (nucleotide binding protein 2)
Signalling relations curated in SPIKE. Organism: Homo sapiens.

- Interacts with: PHLDA3 (Y2H) [PMID 17145710]; PTP4A3 (Y2H) [PMID 17145710]; CIAO1 (Y2H) [PMID 17145710]